DNA 5'-phosphate (cpd11703) in ModelSEED biochemistry

formula C15H22O16P3R3, charge -4, mass 555.0

Synonyms: 5'-Phospho-DNA

KEGG C02128

Formed in:
- ATP + 5'-Dephospho-DNA <=> ADP + H+ + DNA 5'-phosphate (rxn39428)
Consumed in:
- ATP + DNA 5'-phosphate <=> PPi + AMP + DNA (rxn15042, EC 6.5.1.1)
- NAD + DNA 5'-phosphate <=> AMP + Nicotinamide ribonucleotide + DNA (rxn15043, EC 6.5.1.2)